A lipid-related gene of Arabidopsis thaliana (LIPID MAPS Proteome Database).

GO function: phosphoric diester hydrolase activity (IEA)
GO process: lipid metabolic process (IEA)
Domains: PLC-like phosphodiesterase, TIM beta/alpha-barrel domain; Phospholipase C, phosphatidylinositol-specific , X domain

The entry described above is AT1G13680, phospholipase C/ phosphoric diester hydrolase (Arabidopsis thaliana).